MAGEE1 (melanoma antigen family E, 1)
Signalling relations curated in SPIKE. Organism: Homo sapiens.

- Interacts with: USP7 (IP) [PMID 16713569]